medicarpin conjugates interconversion (MetaCyc pathway; reactions matched in BKMS-react)

- isoflavone 7-O-glucosyltransferase (EC 2.4.1.170) [Homo sapiens UGT3A1, UGT3A2; Mus musculus Ugt3a1, Ugt3a2]: Medicarpin + UDP-glucose <=> (-)-Medicocarpin + UDP
   note: natural substrates
   ids: KEGG R07740; MetaCyc RXN-4201
- isoflavone-7-O-beta-glucoside 6''-O-malonyltransferase (EC 2.3.1.115): (-)-Medicocarpin + Malonyl-CoA <=> Medicarpin 3-O-glucoside-6'-malonate + CoA
   note: natural substrates
   ids: KEGG R07741; MetaCyc RXN-4204
- no enzyme assigned: (-)-medicarpin-3-O-glucoside-6''-malonate + H2O = H+ + malonate + (-)-medicarpin-3-O-glucoside
   note: natural substrates
   ids: MetaCyc RXN-4206
- no enzyme assigned: (-)-medicarpin-3-O-glucoside + H2O = (-)-medicarpin + D-glucopyranose
   note: natural substrates
   ids: MetaCyc RXN-4207
Gene names in square brackets are Swiss-Prot proteins with that EC number.